3-Methylthiopropionate (cpd05191) in ModelSEED biochemistry

formula C4H7O2S, charge -1, mass 119.0; SMILES CSCCC(=O)[O-]; InChIKey CAOMCZAIALVUPA-UHFFFAOYSA-M

Synonyms: 3-(Methylthio)propionic acid; 3-(methylsulfanyl)propanoate; 3-(methylthio)propanoate; 3-S-methylmercaptopropionate; 3-S-methylthiopropionate; 3-methylthiopropanoate; 3-methylthiopropionic acid; MMPA

KEGG C08276; MetaCyc CPD-7672; ChEBI 49016; BiGG mtpp

Formed in:
- O2 + 1,2-dihydroxy-3-keto-5-methylthiopentene => Formate + H+ + CO + 3-Methylthiopropionate (rxn05091, EC 1.13.11.53)
- O2 + 1,2-dihydroxy-3-keto-5-methylthiopentene <=> Formate + CO + 3-Methylthiopropionate + HCOO- (rxn11024)
- 5-Methyltetrahydrofolate + 3-mercaptopropanoic acid => Tetrahydrofolate + 3-Methylthiopropionate (rxn25796)
- 3 O2 + 2 1,2-dihydroxy-3-keto-5-methylthiopentene => 4 Formate + 2 H+ + 3 CO + 2 3-Methylthiopropionate (rxn31519)
Consumed in:
- ATP + CoA + 3-Methylthiopropionate <=> PPi + AMP + 3-S-methylthiopropionyl-CoA (rxn23009, EC 6.2.1.-, 6.2.1.44)
- H+ + 3-Methylthiopropionate + MtsB-Proteins <=> 3-mercaptopropanoic acid + Methylated-MtsB-Proteins (rxn24640, EC 2.1.1.251)
- H+ + 5-Methyltetrahydrofolate + 3-Methylthiopropionate <=> Tetrahydrofolate + DMSP (rxn25795, EC 2.1.1.-, 2.1.1.269)
- 3-Methylthiopropionate + THF-GLU-N <=> 3-mercaptopropanoic acid (rxn42711)
- H+ + 3-Methylthiopropionate + MtsB-Proteins <=> 3-mercaptopropanoic acid (rxn43485)
- H+ + 3-Methylthiopropionate + 5-METHYL-THF-GLU-N <=> DMSP + THF-GLU-N (rxn47120, EC 2.1.1.269)